Pathway: riboflavin biosynthesis
Organism: Bifidobacterium longum subsp. infantis (strain ATCC 15697 / DSM 20088 / JCM 1222 / NCTC 11817 / S12)

Class: Cofactor biosynthesis

Sub-pathway: riboflavin from 2-hydroxy-3-oxobutyl phosphate and 5-amino-6-(D-ribitylamino)uracil
Step 1 of 2: 6,7-dimethyl-8-ribityllumazine synthase, gene ribH (Blon_0389), UniProt B7GN04, EC 2.5.1.78
  (2S)-2-hydroxy-3-oxobutyl phosphate + 5-amino-6-(D-ribitylamino)uracil = 6,7-dimethyl-8-(1-D-ribityl)lumazine + phosphate + 2 H2O + H(+) [RHEA:26152]
  Function: Catalyzes the formation of 6,7-dimethyl-8-ribityllumazine by condensation of 5-amino-6-(D-ribitylamino)uracil with 3,4-dihydroxy-2-butanone 4-phosphate. This is the penultimate step in the biosynthesis of riboflavin.
  Evidence for the pathway: by sequence model
